A KEGG ortholog group

## Pathways
Neuroactive ligand-receptor interaction (map04080)

This ortholog is translocator protein 2.
KEGG ortholog K28974
Symbol: TSPO2

## Genes in model organisms
Homo sapiens (human): TSPO2
Rattus norvegicus (rat): Tspo2
